NAD+ + (R)-Lactic acid = NADH + Pyruvic acid ( Pyruvate metabolism )
Source: INOH, through Pathway Commons. Organism: Homo sapiens.
Genes (1): LDHD
Small molecules (2): (R)-Lactic acid; Pyruvic acid
These relations were computed from reaction records, so a cited paper may support only one of the underlying steps. Where INOH names a whole class, such as kinases, every member is listed, tested or not.

Relations between its molecules:
Each of Pyruvic acid, (R)-Lactic acid is consumed under control of LDHD.
Pyruvic acid is used to produce (R)-Lactic acid.
(R)-Lactic acid is used to produce Pyruvic acid.
LDHD controls production of (R)-Lactic acid, Pyruvic acid.